# dTDP-4-dehydro-6-deoxy-alpha-D-glucopyranose hydro-lyase (dTDP-2,6-dideoxy-D-glycero-hex-2-enos-4-ulose-forming)
KEGG reaction R06428

Equation
dTDP-4-oxo-6-deoxy-D-glucose <=> dTDP-2,6-dideoxy-D-glycero-hex-2-enos-4-ulose + H2O

Compounds
- H2O (C00001, H2O)
- dTDP-4-oxo-6-deoxy-D-glucose (C11907, C16H24N2O15P2)
- dTDP-2,6-dideoxy-D-glycero-hex-2-enos-4-ulose (C11930, C16H22N2O14P2)

Substrate-product pairs
- dTDP-4-oxo-6-deoxy-D-glucose / dTDP-2,6-dideoxy-D-glycero-hex-2-enos-4-ulose (RC01448)

Enzymes
- dTDP-4-dehydro-6-deoxy-alpha-D-glucopyranose 2,3-dehydratase (EC 4.2.1.159)

Orthologs
- dTDP-4-dehydro-6-deoxy-alpha-D-glucopyranose 2,3-dehydratase (evaA, eryBVI, K16435)

Cross-references
- RHEA: 47979
